Gene cluster studied by experiment.
Organism: Bacteroides vulgatus ATCC 8482
Genome: CP000139.1, 52180-64275
Loci:  (BVU_0037-BVU_0043)
Evidence: growth assay, RNA-seq
PMID: 36043703+27573446

Genes in order:

BVU_0037, 1-1935 (-): putative outer membrane protein, probably involved in nutrient binding
BVU_0038, 1950-5021 (-): transporter, TC 1.B.14.6.1
BVU_0039, 5063-6799 (-): CAZyme, GH43_12 + CBM91
BVU_0040, 7149-8120 (-): CAZyme, GH43_1
BVU_0041, 8133-9254 (-): CAZyme, GH10
BVU_0042, 9467-10432 (+): transposase
BVU_0043, 10603-12096 (-): transporter, TC 2.A.2.3.4

Together, these records describe xylooligosaccharide degradation locus of Bacteroides vulgatus ATCC 8482 (PUL0687).